XH influence on lipid and glucose metabolism
The Multiple Biological Targets of Hops and Bioactive Compounds. Judy L. Bolton, et al. Chem Res Toxicol. ;32(2):222-233. PMC6643004, F11

XH influence on lipid and glucose metabolism. XH exhibits antiobesity and antiglycemic effects by modulating the AMPK pathway. XH increases ROS, which can directly activate AMPK or decrease mitochondrial coupling, resulting in an increased AMP/ATP ratio, and in turn activate the AMPK pathway. AMPK phosphorylates multiple targets, including PPAR-α and SREBP, which results in increased β-oxidation and lipolysis and decreased fatty acid synthesis and adipogenesis.–

Candidate Homo sapiens genes, from OCR of the figure and alias matching: MFAP1, PRKAG2, PRKAA1, PRKAA2, PRKAB1, PRKAB2, PRKAG1, PRKAG3, PPARA
